Organism: Pseudomonas aeruginosa PAO1
Location: Cytoplasmic
General function: selenocysteine incorporation
Specific function: selenocysteine insertion sequence binding, tRNA binding, GTP binding, GTPase activity

Protein: selenocysteine-specific elongation factor (selB, PA4807)